Signed pathway graph from NCI-PID. Organism: Homo sapiens.

- L-arginine activates or gives rise to (+) NADP; NO; L-citrulline
- NADPH activates or gives rise to (+) NADP; NO; L-citrulline
- O2 activates or gives rise to (+) NADP; NO; L-citrulline
- PI-4-5-P2 activates or gives rise to (+) PI-3-4-5-P3; IP3; DAG
- IP3 activates or gives rise to (+) Ca2+
- Ca2+ activates or gives rise to (+) PRKCA; PRKCB
- PRKCB promotes (+) endothelial cell proliferation (process)
- PRKCA activates or gives rise to (+) ERK1-2-active
- PRKCA promotes (+) endothelial cell proliferation (process)
- ERK1-2 activates or gives rise to (+) ERK1-2-active
- ERK1-2-active promotes (+) platelet activating factor biosynthetic process (process)
- HIF1A activates transcription of (+) FLT1
- VEGFR1 homodimer/NRP1 is a complex of VEGFR1 homodimer, NRP1
- VEGFR1 homodimer/NRP1/VEGFR 121 is a complex of VEGFA121, VEGFR1 homodimer/NRP1
- VEGFR1 homodimer/NRP2 is a complex of VEGFR1 homodimer, NRP2
- VEGFR1 homodimer/NRP2/VEGFR121 is a complex of VEGFA121, VEGFR1 homodimer/NRP2
- VEGFR1 homodimer/PLGF homodimer is a complex of PLGF homodimer, VEGFR1 homodimer
- VEGFR1 homodimer/PLGF homodimer activates or gives rise to (+) PLCG1; PI3K
- PI3K activates or gives rise to (+) PI-3-4-5-P3
- PI-3-4-5-P3 activates or gives rise to (+) AKT1; PI3K/GAB1; PDPK1
- PDPK1 activates or gives rise to (+) AKT1
- PI3K/GAB1 activates or gives rise to (+) AKT1
- AKT1 promotes (+) endothelial cell proliferation (process)
- PLCG1 activates or gives rise to (+) DAG
- CaM/Ca2+ is a complex of DAG, CALM1, Ca2+
- VEGFR1 homodimer/VEGFA homodimer is a complex of VEGFA homodimer, VEGFR1 homodimer
- VEGFR1 homodimer/VEGFA homodimer/CBL/CD2AP is a complex of CD2AP, CBL, VEGFR1 homodimer/VEGFA homodimer
- VEGFR1 homodimer/VEGFA homodimer/CBL/CD2AP promotes (+) ubiquitin-dependent protein catabolic process (process)
- VEGFR1 homodimer/VEGFA homodimer/SHP2 is a complex of VEGFR1 homodimer/VEGFA homodimer, SHP2
- VEGFR1 homodimer/VEGFA homodimer/NCK1 is a complex of VEGFR1 homodimer/VEGFA homodimer, NCK1
- VEGFR1 homodimer/VEGFB homodimer is a complex of VEGFB homodimer, VEGFR1 homodimer
- VEGFR1 homodimer/VEGFB homodimer activates or gives rise to (+) RASA1
- eNOS/Hsp90 is a complex of HSP90AA1, eNOS/Caveolin-1
- eNOS is released or formed from PRKACA, AKT1, CaM/Ca2+, eNOS/Hsp90
- eNOS activates or gives rise to (+) L-citrulline
- hypoxia activates transcription of (+) FLT1

Genes (21): AKT1, CALM1, CBL, CD2AP, FLT1, GAB1, HIF1A, HSP90AA1, NCK1, NOS3, NRP1, NRP2, PDPK1, PLCG1, PRKACA, PRKCA, PRKCB, PTPN11, RASA1, VEGFA, VEGFB

Pathway: VEGFR1 specific signals